Possible Homo sapiens genes, matched automatically to the figure's text: TLR5, TLR4, MYD88, TNF
Possible Mus musculus genes, matched automatically to the figure's text: Tlr5, Tlr4, Myd88, Tnf

Caption: The signaling pathways in the epididymitis induced by UEPC. The signaling pathway mainly includes two parts: (1) UPEC could activate TLR4 and TLR5 on epithelial cells and macrophages and induce the production of pro-inflammatory cytokines through the classical inflammatory NF-kB signaling pathway. (2) Epididymal cells can also limit pathogen infections by secreting defensins after infection with UPEC. UPEC, uropathogenic Escherichia coli; TLR4, toll like receptor 4; TLR5, toll like receptor 5; MyD 88, myeloid differentiation factor 88; NF-kB, nuclear factor kappa B; IL-1, interleukin-1; IL-6, interleukin-6; IL-10, interleukin-10; TNF, tumor necrosis factor.
Paper: The Immune Characteristics of the Epididymis and the Immune Pathway of the Epididymitis Caused by Different Pathogens. Hu Zhao, et al. Front Immunol. 2020;11:2115. PMC7561410, F2
Pathway figure: Signaling pathways in the epididymitis induced by UEPC
